ZCCHC7 (Homo sapiens): relations recorded in Comparative Toxicogenomics Database
Gene-to-gene relations here were derived automatically, often by joining two papers through a shared chemical. They need not mean that one gene acts on the other.

ZCCHC7 has its expression controlled by INS [PMID 28628672]; NOG [PMID 27188386].
ZCCHC7 has its state changed by AQP7 [PMID 11972053, 32406909]; AQP9 [PMID 11972053, 19341753, 32406909]; AS3MT [PMID 28537708, 32406909]; CTSL [PMID 23968587, 32406909]; GSTO1 [PMID 16930657, 32406909]; PNP [PMID 12928150, 19248796, 32406909]; SLCO1B1 [PMID 16479312, 32406909].
ZCCHC7 is affected by 2-methylcholine [PMID 21179406]; 3-isobutyl-1-methyl-7H-xanthine [PMID 28628672]; CH-223191 [PMID 28655636]; FR900359 [PMID 37730182]; N(alpha)-methyl-L-tryptophan [PMID 31054353]; Resveratrol [PMID 19167446]; Zinc deficiency [PMID 22171008]; acrolein [PMID 32699268]; all-trans-retinoic acid [PMID 21934132, 33167477]; alpha-pinene [PMID 32699268]; arsenite(3-) [PMID 32406909]; benzo[a]pyrene [PMID 21632981]; benzo[a]pyrene diol epoxide I [PMID 20382639]; bilirubin IXalpha [PMID 20196124]; bisphenol F [PMID 28628672]; carbamazepine [PMID 25979313]; cyclosporin A [PMID 20106945, 25562108]; dexamethasone [PMID 28628672]; diethylstilbestrol [PMID 36621641]; dorsomorphin [PMID 27188386]; doxorubicin [PMID 29803840]; ethyl methanesulfonate [PMID 23649840]; indometacin [PMID 28628672]; levonorgestrel [PMID 19074003]; methyl methanesulfonate [PMID 23649840].
ZCCHC7 is affected by methylarsonous acid [PMID 23487506]; methylmercury chloride [PMID 23179753, 26272509, 27188386]; ozone [PMID 32699268, 35430440]; phenobarbital [PMID 19159669]; quercetin [PMID 21632981]; ribonucleotide; sodium arsenite [PMID 28595984, 34032870]; succimer [PMID 26378955]; sunitinib [PMID 31533062]; temozolomide [PMID 31758290]; testosterone undecanoate [PMID 19074003]; thapsigargin [PMID 22378314]; trichostatin A [PMID 24935251, 26272509, 27188386]; tunicamycin [PMID 22378314]; valproic acid [PMID 23179753, 25979313, 26705709]; volatile organic compound [PMID 32699268].
ZCCHC7 is in a complex with G3BP1.